Caption: a After 2/3 partial hepatectomy or CCl4 injection, PROM1 expression increases in hepatocytes. Upregulated PROM1 recruits GP130 into lipid rafts by interacting with GP130. PROM1/GP130 complex in lipid rafts facilitates the IL-6-GP130-STAT3 signaling pathway. Therefore, PROM1 promotes hepatocyte proliferation during liver regeneration.
Paper: Central role of Prominin-1 in lipid rafts during liver regeneration. Myeong-Suk Bahn, et al. Nat Commun. 2022;13:6219. PMC9585078, F8
Pathway figure: PROM1 promotes hepatocyte proliferation through facilitating IL-6-GP130 signaling pathway in lipid rafts during liver regeneration
